Pathway figure: Mechanistic pathways modulated by selected natural and synthetic compounds in colorectal cancer (CRC) cell lines
Paper: Natural and Synthetic Compounds Against Colorectal Cancer: An Update of Preclinical Studies in Saudi Arabia. Mansoor-Ali Vaali-Mohammed, et al. Curr Oncol. 2025 Oct;32(10). PMC12564310, F2
Candidate Homo sapiens genes, from OCR of the figure and alias matching: BAX, BCL2, NFKB1, RELA, RELB, REL, NFKB2, WARS1, PTGER2, PTGS2

Caption: Mechanistic pathways modulated by selected natural and synthetic compounds in colorectal cancer (CRC) cell lines. Illustration prepared by the authors
